1-(1-alkenyl)-sn-glycero-3-phosphoethanolamine aldehydohydrolase
KEGG reaction R03415

Equation:
1-(1-Alkenyl)-sn-glycero-3-phosphoethanolamine + H2O <=> Aldehyde + sn-Glycero-3-phosphoethanolamine

Compounds:
H2O (C00001, H2O)
Aldehyde (C00071, CHOR)
sn-Glycero-3-phosphoethanolamine (C01233, C5H14NO6P)
1-(1-Alkenyl)-sn-glycero-3-phosphoethanolamine (C04635, C7H15NO6PR)

Substrate-product pairs:
sn-Glycero-3-phosphoethanolamine / 1-(1-Alkenyl)-sn-glycero-3-phosphoethanolamine (RC00199)

Pathways:
Ether lipid metabolism (map00565)
Metabolic pathways (map01100)

Enzymes:
3.3.2.6 leukotriene-A4 hydrolase (EC 3.3.2.2)

Orthologs:
alkenylglycerophosphocholine hydrolase (TMEM86, K18575): human TMEM86A, TMEM86B

Cross-references:
RHEA: 16908 22327
